Pathway figure: Met signal transduction exploited by InlB from L
Paper: Quantitative Phosphokinome Analysis of the Met Pathway Activated by the Invasin Internalin B from Listeria monocytogenes. Tobias Reinl, et al. Mol Cell Proteomics. 2009 Dec;8(12):2778-2795. PMC2816026, Fig. 7
Possible Homo sapiens genes, matched automatically to the figure's text: FYN, CBL, MARK2, NEK9

Caption: Met signal transduction exploited by InlB from L. monocytogenes. InlB321-dependent differentially phosphorylated protein kinases identified in the present study are highlighted in blue. L. monocytogenes activates the PI3K and MAPK pathways, both essential for actin cytoskeleton remodeling as a prerequisite for invasion. The identified induction of phosphorylation events on RSK2 and MEK support a negative feedback theory in this signaling module. Dephosphorylation of MARK2 in the kinase domain as one novel finding is suggested to block MARK2 activation, which is probably essential for Listeria invasion. Active MARK2 leads to destabilization of MTs by phosphorylation of microtubule-associated proteins. Earlier studies already demonstrated that destabilization of MTs by nocodazole impaired efficient Listeria uptake by the host cell. The functional contribution of novel candidates such as Nek9 or CK1D to the InlB/Met invasion strategy will be the subject of further studies. Ub, ubiquitin.
